MNXR135636: protein N6-(octanoyl)lysine:sulfur sulfurtransferase

Reaction: 2 5'-deoxyadenosine + 2 L-methionine + Protein N6-(lipoyl)lysine = 2 S-adenosyl-L-methionine + 2 hydrogen sulfide + Protein N6-(octanoyl)lysine
Not balanced or not checked.
Compounds:
- 5'-deoxyadenosine (MNXM1103313; chebi:17319), C10H13N5O3, charge 0, SMILES C[C@H]1O[C@@H](N2C=NC3=C2N=CN=C3N)[C@H](O)[C@@H]1O
- L-methionine (MNXM738804; chebi:57844), C5H11NO2S, charge 0, SMILES CSCC[C@H]([NH3+])C(=O)[O-]
- Protein N6-(lipoyl)lysine (MNXM741254; seedM:cpd14954), C8H14NOS2*, charge 0, SMILES [*]NC(=O)CCCCC1CCSS1
- S-adenosyl-L-methionine (MNXM1363767; chebi:59789), C15H23N6O5S, charge 1, SMILES C[S+](CC[C@H]([NH3+])C(=O)[O-])C[C@H]1O[C@@H](N2C=NC3=C2N=CN=C3N)[C@H](O)[C@@H]1O
- hydrogen sulfide (MNXM1366460; chebi:29919), HS, charge -1, SMILES [H][S-]
- Protein N6-(octanoyl)lysine (MNXM4090; chebi:80398), C8H16NO*, charge 0, SMILES [*]NC(=O)CCCCCCC
EC numbers: 2.8.1.8 (lipoyl synthase)

The same reaction in each source database:
- ModelSEED rxn07581 (protein N6-(octanoyl)lysine:sulfur sulfurtransferase): 2 S-Adenosyl-L-methionine + 2 H2S + Protein N6-(octanoyl)lysine = 2 L-Methionine + 2 H+ + 2 5'-Deoxyadenosine + Protein N6-(lipoyl)lysine
